Left side:
- (3R)-hydroxy-(11Z,14Z,17Z)-eicosatrienoyl-CoA [(3R,11Z,14Z,17Z)-3-hydroxyicosatrienoyl-CoA(4−)]: CHEBI:76455; formula C41H64N7O18P3S, charge -4; SMILES CC/C=C\C/C=C\C/C=C\CCCCCCC[C@@H](O)CC(=O)SCCNC(=O)CCNC(=O)[C@H](O)C(C)(C)COP(=O)([O-])OP(=O)([O-])OC[C@H]1O[C@@H](n2cnc3c(N)ncnc32)[C@H](O)[C@@H]1OP(=O)([O-])[O-]
Right side:
- (2E,11Z,14Z,17Z)-eicosatetraenoyl-CoA [(2E,11Z,14Z,17Z)-icosatetraenoyl-CoA(4−)]: CHEBI:76456; formula C41H62N7O17P3S, charge -4; SMILES CC/C=C\C/C=C\C/C=C\CCCCCCC/C=C/C(=O)SCCNC(=O)CCNC(=O)[C@H](O)C(C)(C)COP(=O)([O-])OP(=O)([O-])OC[C@H]1O[C@@H](n2cnc3c(N)ncnc32)[C@H](O)[C@@H]1OP(=O)([O-])[O-]
- H2O [water]: CHEBI:15377; formula H2O, charge 0; SMILES O
Reaction SMILES (left to right): CC/C=C\C/C=C\C/C=C\CCCCCCC[C@@H](O)CC(=O)SCCNC(=O)CCNC(=O)[C@H](O)C(C)(C)COP(=O)([O-])OP(=O)([O-])OC[C@H]1O[C@@H](N2C=NC3=C2N=CN=C3N)[C@H](O)[C@@H]1OP(=O)([O-])[O-]>>CC/C=C\C/C=C\C/C=C\CCCCCCC/C=C/C(=O)SCCNC(=O)CCNC(=O)[C@H](O)C(C)(C)COP(=O)([O-])OP(=O)([O-])OC[C@H]1O[C@@H](N2C=NC3=C2N=CN=C3N)[C@H](O)[C@@H]1OP(=O)([O-])[O-].[H]O[H]
Status: approved, chemically balanced.

Literature: PMID:18554506

These participants make up RHEA:39439: (3R)-hydroxy-(11Z,14Z,17Z)-eicosatrienoyl-CoA = (2E,11Z,14Z,17Z)-eicosatetraenoyl-CoA + H2O
Gene Ontology function: GO:0080023 (2E)-enoyl-CoA hydratase activity
Specific form of: a long-chain (3R)-hydroxyacyl-CoA = a long-chain (2E)-enoyl-CoA + H2O (RHEA:78931)
